EC 3.1.3.27: phosphatidylglycerophosphatase (BRENDA)
BRENDA pathways: cardiolipin biosynthesis; peptidoglycan biosynthesis
KEGG pathways: Glycerophospholipid metabolism; Peptidoglycan biosynthesis
MetaCyc pathways: cardiolipin biosynthesis I; cardiolipin biosynthesis II; cardiolipin biosynthesis III; di-trans,poly-cis-undecaprenyl phosphate biosynthesis; juvenile hormone III biosynthesis I; phosphatidylglycerol biosynthesis I; phosphatidylglycerol biosynthesis II; type I lipoteichoic acid biosynthesis (S. aureus)

Protein:
- Escherichia coli, Klebsiella aerogenes, Micrococcus cerificans, Salmonella enterica subsp. enterica serovar Typhimurium, Serratia marcescens, Vigna radiata, Rattus sp., Streptococcus sanguinis, Bacillus licheniformis, Anabaena sp., Anabaena sp. PCC 7120, Listeria monocytogenes, Rhodopirellula baltica [Dutt 1977, Griebau 1994, Cao 1994, Dowhan 1992, Funk 1992, Chiu 1986, Icho 1983, Lipton 1976, Larson 1976, Chang 1967, Wu 2006, Kumaran 2006, Teh 2013]
- Syrian hamster; Mesocricetus auratus [Lipton 1976]
- baker´s yeast; Saccharomyces cerevisiae [Kelly 1990]
- A0A140N9T3; Escherichia coli, Escherichia coli B / ATCC 11303 [Fan 2014]
- pgpB (O34349); Bacillus subtilis, Bacillus subtilis 168 [Ghachi 2017]
- pgpB (P0A924); Escherichia coli, Escherichia coli K12 [Tong 2016]
- PGPP1 (Q84VV0); Arabidopsis thaliana [Zhou 2017]
- PTPMT2 (Q6NKR2), PTPMT1 (Q9ZQP1) (PTPMT2 (Q6NKR2): isoform Ptpmt2; PTPMT1 (Q9ZQP1): isoform Ptpmt1, cf. EC 3.1.3.16); Arabidopsis thaliana [Lin 2018]

Natural substrates and products:
- phosphatidylglycerophosphate + H2O -> ?; Rattus sp., Escherichia coli, Saccharomyces cerevisiae [Cao 1994, Dowhan 1992, Funk 1992, Kelly 1990]
- phosphatidylglycerophosphate + H2O -> ? (biosynthesis of phospholipids); Salmonella enterica subsp. enterica serovar Typhimurium, Escherichia coli, Klebsiella aerogenes, Serratia marcescens, Micrococcus cerificans, Vigna radiata, Streptococcus sanguinis, Rattus sp., Mesocricetus auratus, Bacillus licheniformis [Dutt 1977, Griebau 1994, Chiu 1986, Icho 1983, Lipton 1976, Larson 1976, Chang 1967]
- phosphatidylglycerophosphate + H2O -> phosphatidylglycerol + phosphate; Rhodopirellula baltica [Teh 2013]
- undecaprenyl diphosphate + H2O -> ?; Escherichia coli, Escherichia coli B / ATCC 11303 [Fan 2014]

Substrates and products:
- (2S,3R,4E)-2-aminooctadec-4-ene-1,3-diol-1-phosphate + H2O -> ?; Escherichia coli, Escherichia coli K12 [Tong 2016]
- 1,2-diacyl-sn-glycero-3-phospho-(1'-sn-glycero-3'-phosphate) + H2O -> 1,2-diacyl-sn-glycero-3-phospho-(1'-sn-glycerol) + phosphate; Bacillus subtilis, Bacillus subtilis 168 [Ghachi 2017]
- 1,2-dihexadecanoyl-sn-glycero-3-phosphate + H2O -> 1,2-dihexadecanoyl-sn-glycerol + phosphate; Escherichia coli, Escherichia coli K12 [Tong 2016]
- 1,2-dioctanoyl-sn-glycero-3-diphosphate + H2O -> ?; Escherichia coli, Escherichia coli B / ATCC 11303 [Fan 2014]
- 1,2-dioleoyl-sn-glycero-3-diphosphate + H2O -> ?; Escherichia coli, Escherichia coli B / ATCC 11303 [Fan 2014]
- 1,2-dioleoyl-sn-glycero-3-phosphate + H2O -> 1,2-dioleoyl-sn-glycerol + phosphate (highest activity); Escherichia coli, Escherichia coli B / ATCC 11303 [Fan 2014]
- 1,2-dipalmitoyl-sn-glycero-3-[phospho-rac-(1'-(3'-phospho)glycerol)] + H2O -> ? + phosphate; Escherichia coli, Escherichia coli K12 [Tong 2016]
- 1-(9Z-octadecenoyl)-sn-glycero-3-phosphate + H2O -> 1-(9Z-octadecenoyl)-sn-glycerol + phosphate; Escherichia coli, Escherichia coli K12 [Tong 2016]
- 1-hexanoyl-sn-glycero-3-phosphate + H2O -> 1-hexanoyl-sn-glycerol + phosphate; Escherichia coli, Escherichia coli K12 [Tong 2016]
- 1-oleoyl-2-lyso-sn-glycero-3-phosphate + H2O -> 1-oleoyl-2-lyso-sn-glycerol + phosphate; Escherichia coli, Escherichia coli B / ATCC 11303 [Fan 2014]
- 4-nitrophenyl phosphate + H2O -> 4-nitrophenol + phosphate; Rhodopirellula baltica [Teh 2013]
- dipalmitoyl sn-glycero 3-phosphate + H2O <=> dipalmitoyl sn-glycerol + phosphate; Vigna radiata [Griebau 1994]
- farnesyldiphosphate + H2O -> farnesylphosphate + phosphate; Bacillus subtilis, Bacillus subtilis 168 [Ghachi 2017]
- isopentenyldiphosphate + H2O -> isopentenylphosphate + phosphate; Bacillus subtilis, Bacillus subtilis 168 [Ghachi 2017]
- phosphatidylglycerol 3-phosphate + H2O -> phosphatidylglycerol + phosphate; Anabaena sp., Anabaena sp. PCC 7120, Listeria monocytogenes [Wu 2006, Kumaran 2006]
- phosphatidylglycerophosphate + H2O -> 3-phosphatidylglycerol + phosphate; Bacillus licheniformis [Larson 1976]
- phosphatidylglycerophosphate + H2O -> phosphatidylglycerol + phosphate; Salmonella enterica subsp. enterica serovar Typhimurium, Escherichia coli, Klebsiella aerogenes, Serratia marcescens, Micrococcus cerificans, Rattus sp., Saccharomyces cerevisiae, Arabidopsis thaliana [Dutt 1977, Cao 1994, Dowhan 1992, Funk 1992, Kelly 1990, Icho 1983, Lipton 1976, Zhou 2017]
- phosphatidylglycerophosphate + H2O -> phosphatidylglycerol + phosphate (hydrolysis of other simple phosphomonoesters not catalyzed); Escherichia coli [Chang 1967]
- phosphatidylglycerophosphate + H2O <=> phosphatidylglycerol + phosphate; Streptococcus sanguinis, Mesocricetus auratus [Chiu 1986, Lipton 1976]
- undecaprenyldiphosphate + H2O -> undecaprenylphosphate + phosphate; Bacillus subtilis, Bacillus subtilis 168 [Ghachi 2017]

Metals and ions:
- Ca2+ (each protomer contains an independent active site with two metal ions, Ca2+ and Mg2+, forming a heterobinuclear center located in a hydrophilic cavity near the surface of the molecule); Listeria monocytogenes [Kumaran 2006]
- Co2+ (5 mM); Saccharomyces cerevisiae [Kelly 1990]
- Mg2+; Escherichia coli [Dowhan 1992]
- Mg2+ (4 mM, not required for PGPB-tase); Escherichia coli [Funk 1992]
- Mg2+ (5 mM); Saccharomyces cerevisiae, Escherichia coli [Kelly 1990, Chang 1967]
- Mg2+ (addition of high concentrated divalent cations not required); Bacillus licheniformis [Larson 1976]
- Mg2+ (each protomer contains an independent active site with two metal ions, Ca2+ and Mg2+, forming a heterobinuclear center located in a hydrophilic cavity near the surface of the molecule); Listeria monocytogenes [Kumaran 2006]
- Mg2+ (highest activity with 1 mM); Vigna radiata [Griebau 1994]
- Mg2+ (required for catalytic activity); Arabidopsis thaliana [Zhou 2017]

Activators (+):
- arachidonic acid; Rattus sp. [Cao 1994]
- EDTA (0.01 - 0.10 mM); Rattus sp. [Icho 1983]
- EDTA (1 mM); Escherichia coli [Funk 1992]
- EDTA (distinctly stimulatory at 1 mM); Escherichia coli [Chang 1967]
- EGTA (0.01 - 0.10 mM); Rattus sp. [Icho 1983]
- oleic acid (1.9 fold stimulation at 0.5 mM); Rattus sp. [Cao 1994]
- phosphatidic acid sodium salt (2 fold stimulation at 3.0 mM); Rattus sp. [Icho 1983]
- SDS; Escherichia coli [Chang 1967]
- Triton X-100; Vigna radiata, Bacillus licheniformis [Griebau 1994, Larson 1976]
- Triton X-100 (activating up to 0.04%, inhibitory above); Arabidopsis thaliana [Zhou 2017]
- Triton X-100 (optimal at 1-1.5 mg/ml); Escherichia coli [Chang 1967]
- Triton X-100 (up to 5 mM); Saccharomyces cerevisiae [Kelly 1990]

Inhibitors (-):
- Ca2+; Vigna radiata, Rattus sp. [Griebau 1994, Icho 1983]
- Co2+; Vigna radiata, Rattus sp. [Griebau 1994, Icho 1983]
- Cu2+; Rattus sp. [Icho 1983]
- EDTA (higher concentrations); Escherichia coli [Chang 1967]
- Hg2+; Escherichia coli [Chang 1967]
- Hg2+ (complete inhibition at 0.5 mM); Vigna radiata [Griebau 1994]
- Hg2+ (complete inhibition at 1 mM); Rattus sp. [Icho 1983]
- HgCl2; Escherichia coli [Funk 1992]
- iodoacetamide; Rattus sp. [Icho 1983]
- ionic and non-ionic detergents (most effective is Triton X-100); Rattus sp. [Icho 1983]
- Mg2+; Rattus sp. [Icho 1983]
- Mn2+; Rattus sp. [Icho 1983]
- Mn2+ (higher than 1 mM); Vigna radiata [Griebau 1994]
- N-ethylmaleimide; Escherichia coli [Chang 1967]
- NaF; Escherichia coli, Rattus sp. [Funk 1992, Icho 1983, Chang 1967]
- NaF (70% inhibition at 1 mM); Saccharomyces cerevisiae [Kelly 1990]
- NaF (80% loss of activity with 5 mM in compound fraction of PGP-A, PGP-B and PGP-C); Escherichia coli [Dowhan 1992]
- Octadecylamine; Escherichia coli [Chang 1967]
- octyl-beta-D-glucopyranoside (complete inhibition with 30 mM); Streptococcus sanguinis [Chiu 1986]
- oleic acid (higher than 1.5 mM); Rattus sp. [Cao 1994]
- orthovanadate; Escherichia coli [Tong 2016]
- p-chloromercuriphenylsulfonic acid (100% inhibition at 1 mM); Saccharomyces cerevisiae [Kelly 1990]
- p-mercuribenzoic acid; Rattus sp. [Icho 1983]
- phosphate; Escherichia coli [Funk 1992]
- phosphate (little effect up to 10 mM); Escherichia coli [Chang 1967]
- phosphatidic acid ammonium salt (3.0 mM); Rattus sp. [Icho 1983]
- phosphatidylethanolamine (3 mM, 70% inhibition. competitive); Escherichia coli [Tong 2016]
- phosphatidylglycerophosphate (more than 100 ĂŚM); Rattus sp. [Cao 1994]
- sulfhydryl inhibitors; Rattus sp. [Lipton 1976]
- trimethyloctadecyl ammonium chloride; Escherichia coli [Chang 1967]
- Triton X-100; Rattus sp. [Icho 1983]
- Triton X-100 (activating up to 0.04%, inhibitory above); Arabidopsis thaliana [Zhou 2017]
- Triton X-100 (high concentration); Bacillus licheniformis [Larson 1976]
- Triton X-100 (only in heat treatment); Escherichia coli [Funk 1992]
- Zn2+; Saccharomyces cerevisiae, Rattus sp. [Kelly 1990, Icho 1983]

Ki:
- 2.7 mM for phosphatidylethanolamine (pH 7.5, 23°C); Escherichia coli [Tong 2016]

KM:
- 0.002 mM for phosphatidylglycerophosphate; Rattus sp. [Icho 1983]
- 0.012 mM for dipalmitoyl sn-glycero 3-phosphate; Vigna radiata [Griebau 1994]
- 0.015 mM for phosphatidylglycerophosphate; Saccharomyces cerevisiae [Kelly 1990]
- 0.08 mM for phosphatidylglycerophosphate; Escherichia coli [Dowhan 1992]
- 0.083 mM for phosphatidylglycerophosphate; Escherichia coli [Chang 1967]
- 0.108 mM for 1-(9Z-octadecenoyl)-sn-glycero-3-phosphate (pH 7.5, 23°C); Escherichia coli [Tong 2016]
- 0.18 mM for phosphatidylglycerophosphate; Bacillus licheniformis [Larson 1976]
- 0.3 mM for 1,2-dioleoyl-sn-glycero-3-phosphate (pH and temperature not specified in the publication); Escherichia coli [Fan 2014]
- 5.052 mM for 1-hexanoyl-sn-glycero-3-phosphate (pH 7.5, 23°C); Escherichia coli [Tong 2016]

kcat:
- 24 s-1 for 1,2-dioleoyl-sn-glycero-3-phosphate (pH and temperature not specified in the publication); Escherichia coli [Fan 2014]

Specific activity:
- 0.0004 µmol/min/mg; Vigna radiata [Griebau 1994]
- 0.0017 µmol/min/mg (partially purified); Rattus sp. [Icho 1983]
- 0.0023 µmol/min/mg (partially purified); Bacillus licheniformis [Larson 1976]
- 0.01 µmol/min/mg (PGP-C); Escherichia coli [Dowhan 1992]
- 0.014 µmol/min/mg (compound of PGP-A,-B and -C); Escherichia coli [Dowhan 1992]
- 0.028 µmol/min/mg (partially purified); Escherichia coli [Chang 1967]
- 0.13 µmol/min/mg (PGP-B and -C); Escherichia coli [Dowhan 1992]
- 0.19 µmol/min/mg (PGP-A and -C); Escherichia coli [Dowhan 1992]
- 10.1 µmol/min/mg (PGPB-tase); Escherichia coli [Funk 1992]
- 12.5 µmol/min/mg (substrate undecaprenyldiphosphate, pH 7.4, 37°C); Bacillus subtilis [Ghachi 2017]
- 19.8 µmol/min/mg (substrate isopentenyldiphosphate, pH 7.4, 37°C); Bacillus subtilis [Ghachi 2017]
- 30.6 µmol/min/mg (substrate farnesyldiphosphate, pH 7.4, 37°C); Bacillus subtilis [Ghachi 2017]
- 35 µmol/min/mg; Saccharomyces cerevisiae [Kelly 1990]
- 5.2 µmol/min/mg (PGPC-tase); Escherichia coli [Funk 1992]
- 54.7 µmol/min/mg (substrate 1,2-diacyl-sn-glycero-3-phospho-(1'-sn-glycero-3'-phosphate), pH 7.4, 37°C); Bacillus subtilis [Ghachi 2017]
- 6 µmol/min/mg (PGPA-tase, more specific for phosphatidylglycerolphosphate than PGPB-tase); Escherichia coli [Funk 1992]

Function:
- metabolism (phosphatidylglycerophosphate phosphatase essential for the biosynthesis of cardiolipin, an integral component of mitochondrial and bacterial membranes); Rhodopirellula baltica [Teh 2013]
- physiological function (enzyme is the principal phosphatidylglycerol phosphate phosphatase of Bacillus subtilis. Gene expression complements both undecaprenylphosphate and phosphatidylglycerol metabolisms in Escherichia coli mutant strains); Bacillus subtilis [Ghachi 2017]
- physiological function (expression of Ptpmt1 gene complements the phenotype of a yeast PGPP mutant. A Pgpp1 Ptpmt1 Ptpmt2 mutant significantly enhances the root phenotype of the Pgpp1 mutant without further affecting the photosynthesis); Arabidopsis thaliana [Lin 2018]
- physiological function (expression of Ptpmt2 gene complements the phenotype of a yeast PGPP mutant. A Pgpp1 Ptpmt1 Ptpmt2 mutant significantly enhances the root phenotype of the Pgpp1 mutant without further affecting the photosynthesis); Arabidopsis thaliana [Lin 2018]
- physiological function (mutant plants lacking phosphatidylglycerophosphate phosphatase activity contain reduced amounts of chlorophyll, but photosynthetic quantum yield remains unchanged. The absolute content of plastidial phosphatidylglycerol (34:4; total number of acyl carbons:number of double bonds) is reduced by about 1/3. Expression of Pgpp1 gene complements the defect of a yeast Gep4 mutant); Arabidopsis thaliana [Zhou 2017]
- physiological function (mutants defective in Pgpp1 display considerably shorter roots, due to defective order of columella cells in the root apices. A Pgpp1 Ptpmt1 Ptpmt2 mutant additionally lacking mitochondria-localized phosphatases significantly enhances the root phenotype of the Pgpp1 mutant without further affecting the photosynthesis); Arabidopsis thaliana [Lin 2018]

Localisation:
- chloroplast; Arabidopsis thaliana [Zhou 2017]
- cytoplasmic membrane; Bacillus licheniformis [Larson 1976]
- inner membrane; Escherichia coli [Dowhan 1992, Funk 1992]
- membrane; Escherichia coli, Bacillus licheniformis, Bacillus subtilis [Dowhan 1992, Funk 1992, Larson 1976, Ghachi 2017]
- membrane (integral membrane protein); Escherichia coli [Tong 2016]
- membrane (trans-membrane protein); Escherichia coli [Fan 2014]
- mitochondrial membrane; Vigna radiata, Rattus sp., Saccharomyces cerevisiae [Griebau 1994, Cao 1994, Kelly 1990]
- mitochondrial membrane (weak association to the mitochondrial membrane); Rattus sp. [Icho 1983]
- mitochondrion; Arabidopsis thaliana [Lin 2018]

Source tissue:
- BHK-21 cell; Mesocricetus auratus [Lipton 1976]
- heart; Rattus sp. [Cao 1994]
- inflorescence (highest expression level); Arabidopsis thaliana [Zhou 2017]
- leaf; Arabidopsis thaliana [Zhou 2017]
- liver; Rattus sp. [Icho 1983]
- root; Arabidopsis thaliana [Lin 2018]
- root (lowest expression level); Arabidopsis thaliana [Zhou 2017]
- seedling; Vigna radiata [Griebau 1994]
- seedling (root of seedling); Arabidopsis thaliana [Lin 2018]
- silique; Arabidopsis thaliana [Zhou 2017]
- stem; Arabidopsis thaliana [Zhou 2017]

Variants:
- A83F (the mutant shows reduced activity); Escherichia coli [Fan 2014]
- D179N (loss of activity); Arabidopsis thaliana [Zhou 2017]
- D211A (mutant enzyme retains 50% activity); Escherichia coli [Tong 2016]
- D211E (the mutant shows strongly reduced activity); Escherichia coli [Fan 2014]
- F61W (the mutant shows reduced activity); Escherichia coli [Fan 2014]
- G86F (no significant change in activity); Bacillus subtilis [Ghachi 2017]
- G89L (the mutant shows strongly reduced activity); Escherichia coli [Fan 2014]
- G91M (the mutant shows reduced activity); Escherichia coli [Fan 2014]
- H163A (mutation increases hydrolysis of 1,2-dipalmitoryl-sn-glycero-3-[phospho-rac-(1'-(3'-phospho)glycerol)] by 50%); Escherichia coli [Tong 2016]
- H163A (the mutant shows strongly reduced activity); Escherichia coli [Fan 2014]
- H207A (the mutant shows strongly reduced activity); Escherichia coli [Fan 2014]
- H57F (the mutant shows about wild type activity); Escherichia coli [Fan 2014]
- K93A (no significant change in activity with 1,2-diacyl-sn-glycero-3-phospho-(1'-sn-glycero-3'-phosphate), more than 50% increase in activity for undecaprenyldiphosphate and farnesyldiphosphate); Bacillus subtilis [Ghachi 2017]
- K93A (the mutant enzyme shows complete activity loss for lysophosphatidic acid and (2S,3R,4E)-2-aminooctadec-4-ene-1,3-diol-1-phosphate, whereas it retains full activity for phosphatidic acid and gains 40% more activity toward phosphatidylglycerol phosphate compared with wild type enzyme); Escherichia coli [Tong 2016]
- K93A/K97A (the mutant enzyme shows complete activity loss for lysophosphatidic acid and (2S,3R,4E)-2-aminooctadec-4-ene-1,3-diol-1-phosphate, whereas it retains full activity for phosphatidic acid and gained 40% more activity toward phosphatidylglycerol phosphate compared with wild type enzyme); Escherichia coli [Tong 2016]
- K93E (the mutant shows reduced activity); Escherichia coli [Fan 2014]
- K93T (mutant enzyme with significantly improved activity for lysophosphatidic acid, (2S,3R,4E)-2-aminooctadec-4-ene-1,3-diol-1-phosphate, and phosphatidic acid by 2.5- or 3.4-fold but not for 1,2-dipalmitoryl-sn-glycero-3-[phospho-rac-(1'-(3'-phospho)glycerol)]); Escherichia coli [Tong 2016]
- K93T/K97A (the mutant enzyme loses all activity for lysophosphatidic acid or (2S,3R,4E)-2-aminooctadec-4-ene-1,3-diol-1-phosphate, but retains 50% activity for phosphatidic acid or 1,2-dipalmitoryl-sn-glycero-3-[phospho-rac-(1'-(3'-phospho)glycerol)]); Escherichia coli [Tong 2016]
- K93W (no significant change in activity); Bacillus subtilis [Ghachi 2017]
- K97A (the mutant enzyme shows complete activity loss for lysophosphatidic acid and (2S,3R,4E)-2-aminooctadec-4-ene-1,3-diol-1-phosphate, whereas it retains full activity for phosphatidic acid and gained 40% more activity toward phosphatidylglycerol phosphate compared with wild type enzyme); Escherichia coli [Tong 2016]
- K97A (the mutant shows strongly reduced activity); Escherichia coli [Fan 2014]
- L58F (the mutant shows about wild type activity); Escherichia coli [Fan 2014]
- L82W (no significant change in activity); Bacillus subtilis [Ghachi 2017]
- Q90A (the mutant shows reduced activity); Escherichia coli [Fan 2014]
- R104A (the mutant shows strongly reduced activity); Escherichia coli [Fan 2014]
- R201A (the mutant shows strongly reduced activity); Escherichia coli [Fan 2014]
- R89A (slight decrease in activity); Bacillus subtilis [Ghachi 2017]
- S55A (no significant change in activity); Bacillus subtilis [Ghachi 2017]
- V54F (the mutant shows reduced activity); Escherichia coli [Fan 2014]
- V88F (the mutant shows reduced activity); Escherichia coli [Fan 2014]

Subunits:
- x * 25725, calculated from sequence; Arabidopsis thaliana [Lin 2018]
- x * 29000, SDS-PAGE; Escherichia coli [Fan 2014]
- xs * 37550, calculated from sequence; Arabidopsis thaliana [Lin 2018]
- homotetramer (x-ray crystallography); Listeria monocytogenes [Kumaran 2006]

Molecular weight:
- 29000 Da (x * 29000, SDS-PAGE); Escherichia coli [Fan 2014]

pH optimum:
- 5.5; Saccharomyces cerevisiae [Kelly 1990]
- 6.3; Rattus sp. [Icho 1983]
- 7; Vigna radiata [Griebau 1994]
- 7-7.5; Escherichia coli [Dowhan 1992, Funk 1992, Chang 1967]
- 8; Arabidopsis thaliana [Zhou 2017]
- 8.5; Rhodopirellula baltica [Teh 2013]

pH range:
- 6-8.5; Bacillus licheniformis [Larson 1976]
- 7-8 (little activity below pH 7.0 and above pH 8.0); Escherichia coli [Chang 1967]

Temperature optimum:
- 50-60 °C; Saccharomyces cerevisiae [Kelly 1990]

pI:
- 7.7; Arabidopsis thaliana [Lin 2018]
- 9.8 (calculated from sequence); Arabidopsis thaliana [Lin 2018]

pH stability:
- 7.4 (95% activity for several weeks, stored in liquid nitrogen); Escherichia coli [Chang 1967]

Thermal stability:
- 43 °C (the melting temperature of the wild type enzyme is 43°C); Escherichia coli [Fan 2014]

Stability:
- 50% loss of activity after solubilization with Triton X-100 in 12 h; Bacillus licheniformis [Larson 1976]
- heat labile; Rattus sp., Escherichia coli, Saccharomyces cerevisiae [Cao 1994, Dowhan 1992, Funk 1992, Kelly 1990, Chang 1967]
- heat stable up to 50°C; Saccharomyces cerevisiae [Kelly 1990]
- inactivation above 60°C; Saccharomyces cerevisiae [Kelly 1990]
- PGP-C more sensitive to increasing temperature; Rattus sp., Escherichia coli [Cao 1994, Dowhan 1992, Funk 1992]
- presence of dithiothreitol required; Escherichia coli [Dowhan 1992]
- resistant to solubilization with Triton X-100 if 5 mM EDTA is included; Escherichia coli [Dowhan 1992]
- sensitive to sulfhydryl reagents and freeze-thaw cycles; Escherichia coli, Rattus sp. [Dowhan 1992, Funk 1992, Icho 1983]
- the enzyme is stabilized by Na2MoO4 but not by Na2SO4; Escherichia coli [Fan 2014]
- unstable at room temperature; Escherichia coli [Chang 1967]

Storage:
- -20°C, stable for several months in 0.25 sucrose, 0.1 mM EDTA, pH 7.4; Rattus sp. [Icho 1983]
- -20°C, stable for weeks; Escherichia coli [Chang 1967]
- 4°C, for weeks in 2% Triton X-100, 50 mM MgCl2, 20% glycerol, 0.5 M KCl; Bacillus licheniformis [Larson 1976]
- 4°C, stable for a number of weeks in 20% glycerol, 0.01 M Tris-HCl, pH 7.5, 0.1 mM EDTA, 50 mM beta-mercaptoethanol; Rattus sp. [Icho 1983]

Organic solvents:
- Triton X-100; Escherichia coli [Chang 1967]

Crystal structure:
- structure at 2.25 A resolution, with phosphate analogue tungstate in the active site. The structure reveals two lipid chains in the active site vicinity; Bacillus subtilis [Ghachi 2017]
- vapor diffusion method; Escherichia coli [Fan 2014]
- vapor diffusion method, the structure is determined at 3.2 A resolution; Escherichia coli [Tong 2016]
- with precipitant containing 30% pentaerythritol ethoxylate, 50 mM ammonium sulfate, 50 mM Bis-Tris at pH 6.5; Listeria monocytogenes [Kumaran 2006]

Cloning:
- Escherichia coli strains lacking the original pgpA and/or pgpB genes; Escherichia coli [Funk 1992]
- expressed in Escherichia coli; Escherichia coli [Fan 2014]
- expressed in Escherichia coli BL21 (DE3) cells; Listeria monocytogenes [Kumaran 2006]
- expressed in Escherichia coli BL21 (DE3) CodonPlus RIPL cells; Rhodopirellula baltica [Teh 2013]
- pgpB gene is cloned into the pET22b vector (Novagen) to generate the C-terminal His6-tagged protein. Mutants were generated using standard site-directed mutagenesis. The PgpB wild type and mutant proteins are expressed in Escherichia coli strain C41(DE3); Escherichia coli [Tong 2016]

Purification:
- GST-bind resin column chromatography; Rhodopirellula baltica [Teh 2013]
- partial; Rattus sp., Bacillus licheniformis, Escherichia coli [Icho 1983, Larson 1976, Chang 1967]
- purified in a detergent combination of nonyl-beta-D-glucopyranoside and n-dodecyl-N,N-dimethylamine-N-oxide; Escherichia coli [Fan 2014]

Application:
- synthesis (preparation of phosphatidylglycerophosphate); Streptococcus sanguinis [Chiu 1986]

Names used:
- At3g58830; Arabidopsis thaliana [Zhou 2017]
- At5g56610; Arabidopsis thaliana [Lin 2018]
- PGP phosphatase; Anabaena sp., Rhodopirellula baltica [Wu 2006, Teh 2013]
- PGP-A; Escherichia coli [Dowhan 1992]
- PGP-B; Escherichia coli [Dowhan 1992]
- PGP-C; Escherichia coli [Dowhan 1992]
- PGP-tase; Escherichia coli [Funk 1992]
- PGPA-tase; Escherichia coli [Funk 1992]
- PGPase; Vigna radiata, Saccharomyces cerevisiae, Listeria monocytogenes [Griebau 1994, Kelly 1990, Kumaran 2006]
- PgpB; Escherichia coli, Bacillus subtilis [Fan 2014, Ghachi 2017, Tong 2016]
- PGPB-tase; Escherichia coli [Funk 1992]
- PGPC-tase; Escherichia coli [Funk 1992]
- Pgpp1; Arabidopsis thaliana [Zhou 2017, Lin 2018]
- phosphatidylglycerophosphate phosphatase B; Escherichia coli [Fan 2014]
- PTPMT1; Rhodopirellula baltica, Arabidopsis thaliana [Teh 2013, Lin 2018]
- Ptpmt2; Arabidopsis thaliana [Lin 2018]
- YodM; Bacillus subtilis [Ghachi 2017]

References:
[Dutt 1977] Dutt, A.; Dowhan, W. Intracellular distribution of enzymes of phospholipid metabolism in several gram-negative bacteria (1977), J. Bacteriol., 132, 159-165.
[Griebau 1994] Griebau, R.; Frentzen , M. Biosynthesis of phosphatidylglycerol in isolated mitochondria of etiolated mung bean (Vigna radiata) seedlings (1994), Plant Physiol., 105, 1269-1274.
[Cao 1994] Cao, S.G.; Hatch, G.M. Stimulation of phosphatidylglycerophosphate phosphatase activity by unsaturated fatty acids in rat heart (1994), Lipids, 29, 475-480.
[Dowhan 1992] Dowhan, W.; Funk, C.R. Phosphatidylglycerophosphate phosphatase from Escherichia coli (1992), Methods Enzymol., 209, 224-230.
[Funk 1992] Funk, C.R.; Zimniak, L.; Dowhan, W. The pgpA and pgpB genes of Escherichia coli are not essential: evidence for a third phosphatidylglycerophosphate phosphatase (1992), J. Bacteriol., 174, 205-213.
[Kelly 1990] Kelly, B.L.; Greenberg, M.L. Characterization and regulation of phosphatidylglycerophosphate phosphatase in Saccharomyces cerevisiae (1990), Biochim. Biophys. Acta, 1046, 144-150.
[Chiu 1986] Chiu, T.; Yeh, L.L. An improved preparation of phosphatidylglycerophosphate (1986), Biochim. Biophys. Acta, 876, 167-169.
[Icho 1983] Icho, T.; Raetz, C.R.H. Multiple genes for membrane-bound phosphatases in Escherichia coli and their action on phospholipid precursors (1983), J. Bacteriol., 153, 722-730.
[Lipton 1976] Lipton, J.H.; McMurray, W.C. Phosphatidyl glycerol phosphate phosphatase in BHK-21 cells. A comparison with rat liver mitochondria (1976), Biochem. Biophys. Res. Commun., 73, 300-305.
[Larson 1976] Larson, T.J.; Hirabayashi, T.; Dowhan, W. Phosphatidylglycerol biosynthesis in Bacillus licheniformis. Resolution of membrane-bound enzymes by affinity chromatography on cytidinediphospho-sn-1,2-diacylglycerol sepharose (1976), Biochemistry, 15, 974-979.
[Chang 1967] Chang, Y.; Kennedy, E.P. Phosphatidyl glycerophosphate phosphatase (1967), J. Lipid Res., 8, 456-462.
[Wu 2006] Wu, F.; Yang, Z.; Kuang, T. Impaired photosynthesis in phosphatidylglycerol-deficient mutant of cyanobacterium Anabaena sp. PCC7120 with a disrupted gene encoding a putative phosphatidylglycerophosphatase (2006), Plant Physiol., 141, 1274-1283.
[Kumaran 2006] Kumaran, D.; Bonanno, J.B.; Burley, S.K.; Swaminathan, S. Crystal structure of phosphatidylglycerophosphatase (PGPase), a putative membrane-bound lipid phosphatase, reveals a novel binuclear metal binding site and two "proton wires" (2006), Proteins, 64, 851-862.
[Teh 2013] Teh, P.G.; Chen, M.J.; Engel, J.L.; Worby, C.A.; Manning, G.; Dixon, J.E.; Zhang, J. Identification of a mammalian-type phosphatidylglycerophosphate phosphatase in the Eubacterium Rhodopirellula baltica (2013), J. Biol. Chem., 288, 5176-5185.
[Fan 2014] Fan, J.; Jiang, D.; Zhao, Y.; Liu, J.; Zhang, X.C. Crystal structure of lipid phosphatase Escherichia coli phosphatidylglycerophosphate phosphatase B (2014), Proc. Natl. Acad. Sci. USA, 111, 7636-7640.
[Zhou 2017] Zhou, Y.; Hölzl, G.; vom Dorp, K.; Peisker, H.; Melzer, M.; Frentzen, M.; Dörmann, P. Identification and characterization of a plastidial phosphatidylglycerophosphate phosphatase in Arabidopsis thaliana (2017), Plant J., 89, 221-234 .
[Lin 2018] Lin, Y.C.; Kobayashi, K.; Wada, H.; Nakamura, Y. Phosphatidylglycerophosphate phosphatase is required for root growth in Arabidopsis (2018), Biochim. Biophys. Acta, 1863, 563-575 .
[Ghachi 2017] Ghachi, M.E.; Howe, N.; Auger, R.; Lambion, A.; Guiseppi, A.; Delbrassine, F.; Manat, G.; Roure, S.; Peslier, S.; Sauvage, E.; Vogeley, L.; Rengifo-Gonzalez, J.C.; Charlier, P.; Mengin-Lecreulx, D.; Foglino, M.; Touze, T.; Caffrey, M.; Kerff, F. Crystal structure and biochemical characterization of the transmembrane PAP2 type phosphatidylglycerol phosphate phosphatase from Bacillus subtilis (2017), Cell. Mol. Life Sci., 74, 2319-2332 .
[Tong 2016] Tong, S.; Lin, Y.; Lu, S.; Wang, M.; Bogdanov, M.; Zheng, L. Structural insight into substrate selection and catalysis of lipid phosphate phosphatase PgpB in the cell membrane (2016), J. Biol. Chem., 291, 18342-18352 .